Curated chemical-gene interactions, Comparative Toxicogenomics Database
Organism: Oncomelania hupensis

Effects on cell and tissue processes:
- [Niclosamide analog results in increased metabolic process] which results in increased abundance of the compound, in Tissues (PMID 32533936)

Compound: Alanine (MeSH D000409)
